NADK2: pathway-derived functional interactions
Reactome functional interaction network. Organism: Homo sapiens.

- NADK2 is functionally linked, without direction, to [same complex, shared input] LONP1.